# MYCBP2 (MYC binding protein 2)

Organism: Homo sapiens
Source: CollecTRI2
Regulator class: candidate transcription cofactor
Content: signed links from curated resources and from text mining of abstracts (ExTRI2); counts in brackets are statements of an increase or a decrease

Activated targets (2):
- EPHB2 (EPH receptor B2): ExTRI2; PMID 37693478
- CTCF (CCCTC-binding factor): ExTRI2; PMID 34938908

Repressed targets (10):
- ARG1 (arginase 1): ExTRI2; PMID 29067676
- CFLAR (CASP8 and FADD like apoptosis regulator): ExTRI2; PMID 27620505
- KIF2A (kinesin family member 2A): ExTRI2; PMID 36797232
- MAPK14 (mitogen-activated protein kinase 14): ExTRI2; PMID 21098484
- MRC1 (mannose receptor C-type 1): ExTRI2 (0 up, 2 down); PMID 29067676
- NMNAT2 (nicotinamide nucleotide adenylyltransferase 2): ExTRI2; PMID 29997255
- RAN (RAN, member RAS oncogene family): ExTRI2; PMID 26304119
- RANGAP1 (Ran GTPase activating protein 1): ExTRI2; PMID 26304119
- SYT11 (synaptotagmin 11): ExTRI2; PMID 27278822
- WNK2 (WNK lysine deficient protein kinase 2): ExTRI2; PMID 17901218

Targets with no sign in the literature, given a negative sign by the database's default rules (4):
- MFSD11 (major facilitator superfamily domain containing 11): ExTRI2; PMID 26301971
- SLC12A5 (solute carrier family 12 member 5): ExTRI2; PMID 18769030
- TRPV1 (transient receptor potential cation channel subfamily V member 1): ExTRI2; PMID 21098484
- TSC2 (TSC complex subunit 2): ExTRI2; PMID 18753128
